POLZ (DNA polymerase zeta)
Signalling relations curated in SPIKE. Organism: Homo sapiens.

- Complex with members: REV3L, MAD2L2